Regulog: Daci_3836 - Comamonadaceae
Species: Comamonadaceae
Database: RegPrecise 3
Regulator family: GntR/Others
Regulator type: Transcription factor
Genomes: Verminephrobacter eiseniae EF01-2 (10 genes); Leptothrix cholodnii SP-6 (12 genes); Delftia acidovorans SPH-1 (1 genes); Comamonas testosteroni KF-1 (2 genes); Methylibium petroleiphilum PM1 (2 genes); Variovorax paradoxus S110 (10 genes)
Most common sites: TCTTGAATACAAGA, GCTGGGATACAAGA, TGTTGTATACCAGT, ACTTGTGTACAAGA, TCTTGTATACATTT, TCTTGTATACCAAT

Regulated gene orthologs, most conserved first:
- uahA (Allophanate hydrolase (EC 3.5.1.54)): 5 of 6 genomes (Veis_0832, Lcho_3031, CtesDRAFT_2681, Mpe_A0773, Vapar_0265)
- Lcho_3026 (ABC transporter, periplasmic ligand binding protein, Bmp family): 4 of 6 genomes (Veis_0836, Lcho_3026, Mpe_A0769, Vapar_0270)
- Daci_3836 (Transcriptional regulator, GntR family): 4 of 6 genomes (Veis_0841, Lcho_3020, Daci_3836, CtesDRAFT_2682)
- Lcho_3025 (ABC transporter, permease protein): 3 of 6 genomes (Veis_0837, Lcho_3025, Vapar_0271)
- Lcho_3024 (ABC transporter, permease protein): 3 of 6 genomes (Veis_0838, Lcho_3024, Vapar_0272)
- Lcho_3023 (Isochorismatase hydrolase (EC 3.3.2.1)): 3 of 6 genomes (Veis_0839, Lcho_3023, Vapar_0273)
- Lcho_3022 (ABC transporter ATP-binding protein): 3 of 6 genomes (Veis_0840, Lcho_3022, Vapar_0274)
- Vapar_0266 (ABC transporter substrate binding protein, periplasmic component): 2 of 6 genomes (Veis_0833, Vapar_0266)
- Vapar_0267 (ABC transporter, permease protein): 2 of 6 genomes (Veis_0834, Vapar_0267)
- Vapar_0268 (ABC transporter ATP-binding protein): 2 of 6 genomes (Veis_0835, Vapar_0268)
- gatA (amidase AtzE family): 1 of 6 genomes (Lcho_3028)
- Lcho_3027 (putative protein for oxalurate utilization): 1 of 6 genomes (Lcho_3027)
- Lcho_3021 (Isochorismatase hydrolase (EC 3.3.2.1)): 1 of 6 genomes (Lcho_3021)
